Pathway figure: Molecular mechanisms of the pro- and anti-oncogenic properties of ERK3, ERK4, and MK5
Paper: Tumour promoting and suppressing roles of the atypical MAP kinase signalling pathway ERK3/4-MK5. Sergiy Kostenko, et al. J Mol Signal. 2012;7:9-9. PMC3419095, F2
Candidate Mus musculus genes, from OCR of the figure and alias matching: ras, Myc, Ccnd3

Caption: Molecular mechanisms of the pro- and anti-oncogenic properties of ERK3, ERK4, and MK5. (1,2) Oncogenic Ras mutants can increase the transcript levels of ERK4, but also results in constitutive activation of Raf. (3) Activated Raf or oncogenic BRAFV600E also stimulates transcription of the erk3 gene. (4) The RNA binding protein IGB2BP can inhibit translation of ERK4 mRNA. (5) ERK3 and ERK4 proteins can activate MK5. (6) Active MK5 can phosphorylate Hsp27, which will affect actin remodelling and cell migration. (7) MK5 can also phosphorylate transcription factor FOXO3a, which in turn will trigger transcription of microRNA mir34b/c. mir34b/c inhibits the cell cycle and prevents translation of c-myc mRNA and hence the production of c-MYC, a protein that is important for cell cycle regulation. C-MYC binds to the promoter of the mk5 gene and enhances transcription of this gene. FOXO3a also reduces expression of VEGF and may thus hamper angiogenesis. (8) MK5-mediated phosphorylation of p53 at Ser-37 stimulates the transcriptional activity of p53, resulting in enhanced expression of p21Cip1. p21Cip1 inhibits cell cycle progression. (9) ERK3 can sequester cyclin D3. By usurping cyclin D3, it may cause cell cycle arrest.
